A KEGG organism pathway
Organism: Homo sapiens (human) (Eukaryotes > Animals > Mammals > Primates)

## Reaction sequence 1
1) L-Glutamate => 4-Aminobutanoate. L-Glutamate <=> 4-Aminobutanoate + CO2 (R00261, EC 4.1.1.15). Catalysed by glutamate decarboxylase: GAD1 (2571), GAD2 (2572).
2) 4-Aminobutanoate <=> Succinate semialdehyde. 4-Aminobutanoate + 2-Oxoglutarate <=> Succinate semialdehyde + L-Glutamate (R01648, EC 2.6.1.19). Catalysed by 4-aminobutyrate aminotransferase / (S)-3-amino-2-methylpropionate transaminase: ABAT (18).
3) Succinate semialdehyde => Succinate. Succinate semialdehyde + NAD+ + H2O <=> Succinate + NADH + H+ (R00713, EC 1.2.1.24). Catalysed by succinate-semialdehyde dehydrogenase: ALDH5A1 (7915).

## Reaction sequence 2 (genes listed for only part of it)
1) Acetyl-CoA <=> Acetoacetyl-CoA. 2 Acetyl-CoA <=> CoA + Acetoacetyl-CoA (R00238, EC 2.3.1.9). Catalysed by acetyl-CoA C-acetyltransferase: ACAT1 (38), ACAT2 (39).
2) Acetoacetyl-CoA + Acetyl-CoA => (S)-3-Hydroxy-3-methylglutaryl-CoA. (S)-3-Hydroxy-3-methylglutaryl-CoA + CoA <=> Acetyl-CoA + H2O + Acetoacetyl-CoA (R01978, EC 2.3.3.10). Catalysed by hydroxymethylglutaryl-CoA synthase: HMGCS1 (3157), HMGCS2 (3158).
3) (S)-3-Hydroxy-3-methylglutaryl-CoA => Acetoacetate + Acetyl-CoA. (S)-3-Hydroxy-3-methylglutaryl-CoA <=> Acetyl-CoA + Acetoacetate (R01360, EC 4.1.3.4). Catalysed by hydroxymethylglutaryl-CoA lyase: HMGCL (3155), HMGCLL1 (54511).
4) Acetoacetate <=> (R)-3-Hydroxybutanoate. (R)-3-Hydroxybutanoate + NAD+ <=> Acetoacetate + NADH + H+ (R01361, EC 1.1.1.30). Catalysed by 3-hydroxybutyrate dehydrogenase: BDH1 (622).
5) From the product of step 3: Acetoacetate => Acetone. Reaction R01366. No gene is listed for this step.

## Further reactions
  Acetoacetate <=> Acetoacetyl-CoA. Succinyl-CoA + Acetoacetate <=> Succinate + Acetoacetyl-CoA (R00410, EC 2.8.3.5). Catalysed by 3-oxoacid CoA-transferase: OXCT1 (5019), OXCT2 (64064).
  Acetoacetate => Acetoacetyl-CoA. ATP + Acetoacetate + CoA <=> AMP + Diphosphate + Acetoacetyl-CoA (R01357, EC 6.2.1.16). Catalysed by acetoacetyl-CoA synthetase: AACS (65985).
  Butanoyl-CoA => Crotonoyl-CoA. Butanoyl-CoA + FAD <=> FADH2 + Crotonoyl-CoA (R01175, EC 1.3.8.1). Catalysed by butyryl-CoA dehydrogenase: ACADS (35).
  Butanoic acid => Butanoyl-CoA. ATP + Butanoic acid + CoA <=> AMP + Diphosphate + Butanoyl-CoA (R01176, EC 6.2.1.2). Catalysed by medium-chain acyl-CoA synthetase: ACSM1 (116285), ACSM2A (123876), ACSM6 (142827), ACSM4 (341392), ACSM2B (348158), ACSM5 (54988), ACSM3 (6296).
  Crotonoyl-CoA <=> (S)-3-Hydroxybutanoyl-CoA. (S)-3-Hydroxybutanoyl-CoA <=> Crotonoyl-CoA + H2O (R03026, EC 4.2.1.17). Catalysed by enoyl-CoA hydratase: ECHS1 (1892); enoyl-CoA hydratase / 3-hydroxyacyl-CoA dehydrogenase / 3,2-trans-enoyl-CoA isomerase: EHHADH (1962); enoyl-CoA hydratase / long-chain 3-hydroxyacyl-CoA dehydrogenase: HADHA (3030).
  (S)-3-Hydroxybutanoyl-CoA <=> Acetoacetyl-CoA. (S)-3-Hydroxybutanoyl-CoA + NAD+ <=> Acetoacetyl-CoA + NADH + H+ (R01975, EC 1.1.1.35). Catalysed by 3-hydroxyacyl-CoA dehydrogenase: HADH (3033); enoyl-CoA hydratase / 3-hydroxyacyl-CoA dehydrogenase / 3,2-trans-enoyl-CoA isomerase: EHHADH.
  2-Oxoglutarate => 2-Hydroxyglutarate. 2-Hydroxyglutarate + FAD <=> 2-Oxoglutarate + FADH2 (R03534, EC 1.1.99.2). Catalysed by 2-hydroxyglutarate dehydrogenase: L2HGDH (79944).

## Compounds on the reference map, across all species
Pyruvate; Acetyl-CoA; L-Glutamate; 2-Oxoglutarate; Succinate; Succinyl-CoA; Fumarate; Methanol; Butanoyl-CoA; Acetoacetate; Acetone; Succinate semialdehyde; Butanoic acid; Acetoacetyl-CoA; 4-Aminobutanoate; (S)-3-Hydroxy-3-methylglutaryl-CoA; (R)-Malate; Diacetyl; (R)-Acetoin; Crotonoyl-CoA; 4-Hydroxybutanoic acid; (R)-3-Hydroxybutanoate; (S)-3-Hydroxybutanoyl-CoA; Maleic acid; Butanal; (S)-Acetoin; Propan-2-ol; Vinylacetyl-CoA; Glutaconyl-1-CoA; Butanoylphosphate; 2-Hydroxyglutarate; (R,R)-Butane-2,3-diol; (S,S)-Butane-2,3-diol; 2-Hydroxyglutaryl-CoA; (R)-3-Hydroxybutanoyl-CoA; (R)-3-((R)-3-Hydroxybutanoyloxy)butanoate; (S)-2-Acetolactate; 1-Butanol; Poly-beta-hydroxybutyrate; 3-Butynoate; 3-Butyn-1-al; 3-Butyn-1-ol; 4-Hydroxybutyryl-CoA; Methyl acetate; meso-2,3-Butanediol; Propane; Butane

Name of this pathway: Butanoate metabolism - Homo sapiens (human)
KEGG pathway hsa00650
Class: Metabolism > Carbohydrate metabolism

## Modules complete in this genome
  GABA (gamma-Aminobutyrate) shunt (M00027)

## Related pathways
  Glycolysis / Gluconeogenesis; Citrate cycle (TCA cycle); Alanine, aspartate and glutamate metabolism; Arginine and proline metabolism; Pyruvate metabolism; Vitamin B6 metabolism
